Ortholog: two-component system, NtrC family, sensor kinase
KEGG ortholog K02482
Symbol: flgS
EC: 2.7.13.3

Functional classification:
* KEGG Orthology (KO) > Brite Hierarchies > Protein families: metabolism > Protein kinases
* KEGG Orthology (KO) > Brite Hierarchies > Protein families: signaling and cellular processes > Two-component system
* Enzymes > 2. Transferases > 2.7  Transferring phosphorus-containing groups > 2.7.13  Protein-histidine kinases > 2.7.13.3  histidine kinase
* Protein kinases > Histidine kinases > NtrC family
* Two-component system > NtrC family > Unclassified

Genes in model organisms:
* Pseudomonas aeruginosa PAO1: PA2571

Cross-references:
* COG: COG0642
* GO: 0000155

References:
* Wosten MM et al. The FlgS/FlgR two-component signal transduction system regulates the fla regulon in Campylobacter jejuni. J Biol Chem 279:16214-22 (2004) doi:10.1074/jbc.M400357200
